Pathway figure: Physiological Roles of Short-Chain and Long-Chain Menaquinones (Vitamin K2) in Lactococcus cremoris
Paper: Physiological Roles of Short-Chain and Long-Chain Menaquinones (Vitamin K2) in Lactococcus cremoris. Yue Liu, et al. Front Microbiol. 2022;13:823623. PMC8965153, F1

Caption: Predicted menaquinone biosynthesis pathway in L. cremoris strain MG1363 and mutants. MK biosynthesis in L. cremoris/L. lactis is predicted to follow a pathway consisting of three parts: (i) synthesis of the naphthoquinone structure (the head group), (ii) synthesis of the isoprenyl side chain (the tail group), and (iii) joining of the head and tail structures giving the MK. The head group synthesis starts with chorismate generated from the Shikimate pathway with the first step catalyzed by a menaquinone-specific isochorismate synthase (predicted encoding gene is menF), and the tail group synthesis starts with isopentenyl diphosphate (IPP), containing a single isoprene unit, generated from mevalonate pathway. For building the side chain, first a geranyltranstransferase (predicted encoding gene is ispA) is required to form farnesyl diphosphate (FPP) containing three isoprene units. More IPP is linked to FPP to form longer isoprene chains, and this step is catalyzed by a prenyl diphosphate synthase (predicted encoding gene is llmg_0196). The latter enzyme also is thought to play a role in determination of the length of the isoprene chain (; ). Finally, the naphthoquinone head group – 1.4-dihydroxy-2-naphthoic acid (DHNA), and the polyprenyl tail group are combined by isoprenyl diphosphate:1,4-dihydroxy-2-naphthoate isoprenyltransferase to form demethylmenaquinone (DMK), which is methylated to give MK. Mainly MK-9, MK-8, and MK-3 are formed in original L. cremoris strain MG1363 (green box). Mutants ΔmenF,ΔispA, andΔllmg_0196 are expected to produce no MK, only MK-1, and only MK-3, respectively. Genes targeted in this study are shown in green color. Predicted MK production route and profiles in respective gene deletion mutants are shown in red boxes.
